Pathway figure: An Essential Role for 14-3-3 Proteins in Brassinosteroid Signal Transduction in Arabidopsis
Paper: An Essential Role for 14-3-3 Proteins in Brassinosteroid Signal Transduction in Arabidopsis. Srinivas S. Gampala, et al. Dev Cell. 2007 Aug;13(2):177-189. PMC2000337, F7
Possible Homo sapiens genes, matched automatically to the figure's text: BAK1, CPD, BIN2, YWHAQ

Caption: BR signaling involves a cell-surface receptor complex (BRI1/BAK1), a GSK3 kinase (BIN2), a phosphatase (BSU1) and two homologous transcription factors (BZR1 and BZR2/BES1). Green and red colors represent positive and negative functional roles in BR signaling, respectively. Arrows and bars represent actions of promotion and inhibition, respectively. In the absence of BR, BKI1 suppresses BRI1, and BIN2 phosphorylates and inhibits BZR1 and BZR2/BES1 (not shown). BR binds to the extracellular domain of BRI1 to activate its kinase, which leads to disassociation of BKI1 from BRI1 and dimerization with and activation of BAK1. Then, through an unknown mechanism, the activated receptor kinases inhibit BIN2 or activate BSU1, yielding dephosphorylated BZR1 and BZR2/BES1, which directly regulate BR-responsive gene expression. BIN2 phosphorylation negatively regulates BZR1 by increasing proteasomal degradation and BZR2/BES1 by inhibiting DNA binding. The current study shows that BR promotes nuclear localization of BZR1 and BZR2/BES1. BIN2 phosphorylation of BZR1 not only inhibits its DNA binding but also promotes its binding with 14-3-3 proteins, which is required for cytoplasmic retention and efficient inhibition of phosphorylated BZR1 in vivo. 14-3-3 proteins also regulate subcellular localization of BZR2/BES1. We propose that the large numbers of BIN2-phosphorylation sites in BZR1 and BZR2/BES1 allow BIN2 to inhibit BZR1/BZR2 through multiple mechanisms, conferring an efficient control of gene expression and plant growth by BR signaling.
